naringenin chalcone 4'-O-glucoside (cpd25370) in ModelSEED biochemistry

formula C21H22O10, charge 0, mass 434.0; SMILES O=C(/C=C/c1ccc(O)cc1)c1c(O)cc(O[C@@H]2O[C@H](CO)[C@@H](O)[C@H](O)[C@H]2O)cc1O; InChIKey ZYUSTWOCCKABCY-JSYAWONVSA-N

Synonyms: 2',4,4',6'-tetrahydroxychalcone 4'-O-beta-D-glucoside; tetrahydroxychalcone 4'-O-glucoside

MetaCyc CPD-8632

Formed in:
- Isosalipurpol + UDP-GLUCOSE => UDP + H+ + naringenin chalcone 4'-O-glucoside (rxn24932, EC 2.4.1.-)
- UDP-glucose + Isosalipurpol => UDP + H+ + naringenin chalcone 4'-O-glucoside (rxn37355, EC 2.4.1.-)
- UDP-glucose + 2 H+ + Apigenin <=> UDP + naringenin chalcone 4'-O-glucoside (rxn40864, EC 2.4.1.286)
Consumed in:
- O2 + naringenin chalcone 4'-O-glucoside => H2O + Aureusidin 6-O-glucoside (rxn24934, EC 1.21.3.6)